Reactions with no subsystem in Salmonella enterica subsp. enterica serovar Typhimurium str. LT2
Subsystem of OptFlux repository model iRR1083, a genome-scale metabolic model of Salmonella enterica subsp. enterica serovar Typhimurium str. LT2. It holds 1 reaction.

- 0.000188 1 2 diacylglycerol S typhimurium [cytosol] + 0.05 5 Methyltetrahydrofolate [cytosol] + 5e-05 Acetyl CoA [cytosol] + 0.748399 L Alanine [cytosol] + 0.001 AMP [cytosol] + 0.130805 L Arginine [cytosol] + 0.272689 L Asparagine [cytosol] + 0.374015 L Aspartate [cytosol] + 59.9643 ATP [cytosol] + 1.4e-05 Cardiolipin S typhimurium [cytosol] + 6e-06 CoA [cytosol] + 0.166895 CTP [cytosol] + 0.017197 L Cysteine [cytosol] + 0.026137 dATP [cytosol] + 0.028567 dCTP [cytosol] + 0.028567 dGTP [cytosol] + 0.026137 dTTP [cytosol] + 1e-05 FAD [cytosol] + 0.200228 L Glutamine [cytosol] + 0.256058 L Glutamate [cytosol] + 1.49896 Glycine [cytosol] + 0.027476 glycogen [cytosol] + 0.186332 GTP [cytosol] + 53.3039 H2O [cytosol] + 0.067143 L Histidine [cytosol] + 0.087361 L Isoleucine [cytosol] + 0.206491 L Leucine [cytosol] + 0.311404 L Lysine [cytosol] + 0.104726 L Methionine [cytosol] + 0.00215 NAD+ [cytosol] + 5e-05 Nicotinamide adenine dinucleotide reduced [cytosol] + 0.00013 NADP+ [cytosol] + 0.0004 Nicotinamide adenine dinucleotide phosphate reduced [cytosol] + 4e-06 Phosphatidate S typhimurium [cytosol] + 0.001531 Phosphatidylethanolamine S typhimurium [cytosol] + 0.049404 peptidoglycan subunit of Salmonella [cytosol] + 0.00042 Phosphatidylglycerol S typhimurium [cytosol] + 0.13874 L Phenylalanine [cytosol] + 0.256971 L Proline [cytosol] + 4e-06 Phosphatidylserine S typhimurium [cytosol] + 0.035 Putrescine [cytosol] + 0.317225 L Serine [cytosol] + 0.007 Spermidine [cytosol] + 3e-06 Succinyl CoA [cytosol] + 0.349831 L Threonine [cytosol] + 0.087887 L Tryptophan [cytosol] + 0.040246 L Tyrosine [cytosol] + 0.003 UDPglucose [cytosol] + 0.154549 UTP [cytosol] + 0.284577 L Valine [cytosol] + 0.000937 Lipopolysaccharide O5 Salmonella [extra_organism] -> 59.81 ADP [cytosol] + 58.2669 H [cytosol] + 59.81 Phosphate [cytosol] + 0.771532 Diphosphate [cytosol]. Salmonella biomass demand, no gene assigned.